Reactions of EC class 2.7.11 outside named pathways (BKMS-react) (part 2 of 4)

- polo kinase (EC 2.7.11.21): ATP + cohesin = ADP + phosphorylated cohesin
   note: natural substrates
   ids: BRENDA BS378483
- beta-adrenergic-receptor kinase (EC 2.7.11.15): ATP + corticotropin-releasing factor receptor type 1 = ADP + phosphorylated corticotropin-releasing factor receptor type 1
   note: natural substrates
   ids: BRENDA BS378484
- cAMP-dependent protein kinase (EC 2.7.11.11): ATP + CRE-binding protein = ADP + CRE-binding phosphoprotein
   note: natural substrates
   ids: BRENDA BS378485
- cAMP-dependent protein kinase (EC 2.7.11.11): ATP + creatine kinase = ADP + phosphorylated creatine kinase
   note: natural substrates
   ids: BRENDA BS378486
- cAMP-dependent protein kinase (EC 2.7.11.11): ATP + CREB-binding protein = ADP + CREB-binding phosphoprotein
   note: natural substrates
   ids: BRENDA BS378487
- non-specific serine/threonine protein kinase (EC 2.7.11.1); Ca2+/calmodulin-dependent protein kinase (EC 2.7.11.17): ATP + CREB = ADP + phosphorylated CREB
   note: natural substrates
   ids: BRENDA BS378488
- non-specific serine/threonine protein kinase (EC 2.7.11.1): ATP + Daxx = ADP + phosphorylated Daxx
   note: natural substrates
   ids: BRENDA BS378495
- beta-adrenergic-receptor kinase (EC 2.7.11.15); G-protein-coupled receptor kinase (EC 2.7.11.16): ATP + dopamine D1 receptor = ADP + phosphorylated dopamine D1 receptor
   note: natural substrates
   ids: BRENDA BS378501
- beta-adrenergic-receptor kinase (EC 2.7.11.15): ATP + dopamine D3 receptor = ADP + phosphorylated dopamine D3 receptor
   note: natural substrates
   ids: BRENDA BS378502
- Ca2+/calmodulin-dependent protein kinase (EC 2.7.11.17); polo kinase (EC 2.7.11.21): ATP + Emi2 = ADP + phosphorylated Emi2
   note: natural substrates
   ids: BRENDA BS378504
- protein kinase C (EC 2.7.11.13): ATP + endothelial nitric oxide synthase = ADP + phosphorylated endothelial nitric oxide synthase
   note: natural substrates
   ids: BRENDA BS378505
- cAMP-dependent protein kinase (EC 2.7.11.11): ATP + EPS8 protein = ADP + EPS8 phosphoprotein
   note: natural substrates
   ids: BRENDA BS378506
- cAMP-dependent protein kinase (EC 2.7.11.11): ATP + ezrin = ADP + phosphoezrin
   note: natural substrates
   ids: BRENDA BS378507
- cGMP-dependent protein kinase (EC 2.7.11.12): ATP + FoxO1a = ADP + phosphorylated FoxO1a
   note: natural substrates
   ids: BRENDA BS378508
- cAMP-dependent protein kinase (EC 2.7.11.11): ATP + G protein-coupled receptor GRK1 = ADP + phosphorylated G protein-coupled receptor GRK1
   note: natural substrates
   ids: BRENDA BS378509
- cAMP-dependent protein kinase (EC 2.7.11.11): ATP + G protein-coupled receptor GRK7 = ADP + phosphorylated G protein-coupled receptor GRK7
   note: natural substrates
   ids: BRENDA BS378510
- polo kinase (EC 2.7.11.21): ATP + giantin = ADP + phosphorylated giantin
   note: natural substrates
   ids: BRENDA BS378515
- cAMP-dependent protein kinase (EC 2.7.11.11): ATP + histone deacetylase 8 = ADP + phosphorylated histone deacetylase 8
   note: natural substrates
   ids: BRENDA BS378522
- non-specific serine/threonine protein kinase (EC 2.7.11.1): ATP + hypoxia-inducible factor-1 = ADP + phosphorylated hypoxia-inducible factor-1
   note: natural substrates
   ids: BRENDA BS378523
- cAMP-dependent protein kinase (EC 2.7.11.11); cGMP-dependent protein kinase (EC 2.7.11.12): ATP + inositol 1,4,5-trisphosphate receptor-I = ADP + phosphorylated inositol 1,4,5-trisphosphate receptor-I
   note: natural substrates
   ids: BRENDA BS378525
- cGMP-dependent protein kinase (EC 2.7.11.12): ATP + IRAG = ADP + phosphorylated IRAG
   note: natural substrates
   ids: BRENDA BS378526
- cAMP-dependent protein kinase (EC 2.7.11.11): ATP + lactate dehydrogenase subunit A mRNA = ADP + 3'-UTR phosphorylated lactate dehydrogenase subunit A mRNA
   note: natural substrates, generic, protein
   ids: BRENDA BS378534
- mitogen-activated protein kinase (EC 2.7.11.24): ATP + Lin-1 = ADP + phosphorylated Lin-1
   note: natural substrates
   ids: BRENDA BS378535
- beta-adrenergic-receptor kinase (EC 2.7.11.15): ATP + M1 muscarinic acetylcholine receptor = ADP + phosphorylated M1 muscarinic acetylcholine receptor
   note: natural substrates
   ids: BRENDA BS378536
- polo kinase (EC 2.7.11.21): ATP + Mad3 = ADP + phosphorylated Mad3
   note: natural substrates
   ids: BRENDA BS378537
- mitogen-activated protein kinase kinase kinase (EC 2.7.11.25): ATP + MAPKK = ADP + phosphorylated MAPKK
   note: natural substrates
   ids: BRENDA BS378538
- mitogen-activated protein kinase (EC 2.7.11.24): ATP + MAPK = ADP + phosphorylated MAPK
   note: natural substrates
   ids: BRENDA BS378539
- cGMP-dependent protein kinase (EC 2.7.11.12): ATP + maxiK channel = ADP + phosphorylated maxiK channel
   note: natural substrates
   ids: BRENDA BS378540
- polo kinase (EC 2.7.11.21): ATP + MEI-S332 protein = ADP + phosphorylated MEI-S332 protein
   note: natural substrates
   ids: BRENDA BS378541
- cAMP-dependent protein kinase (EC 2.7.11.11): ATP + merlin = ADP + phosphorylated merlin
   note: natural substrates
   ids: BRENDA BS378542
- protein kinase C (EC 2.7.11.13): ATP + metabotropic glutamate receptor 5 = ADP + phosphorylated metabotropic glutamate receptor 5
   note: natural substrates
   ids: BRENDA BS378543
- polo kinase (EC 2.7.11.21): ATP + Mid1p = ADP + phosphorylated Mid1p
   note: natural substrates
   ids: BRENDA BS378544
- cAMP-dependent protein kinase (EC 2.7.11.11): ATP + mitogen-activated protein kinase phosphatase-1 = ADP + phosphorylated mitogen-activated protein kinase phosphatase-1
   note: natural substrates
   ids: BRENDA BS378545
- polo kinase (EC 2.7.11.21): ATP + Myt1 = ADP + phosphorylated Myt1
   note: natural substrates
   ids: BRENDA BS378548
- polo kinase (EC 2.7.11.21): ATP + p125 = ADP + phosphorylated p125
   note: natural substrates
   ids: BRENDA BS378556
- cAMP-dependent protein kinase (EC 2.7.11.11): ATP + PDE11A protein = ADP + PDE11A phosphoprotein
   note: natural substrates
   ids: BRENDA BS378559
- cAMP-dependent protein kinase (EC 2.7.11.11): ATP + PDE5A protein = ADP + PDE5A phosphoprotein
   note: natural substrates
   ids: BRENDA BS378560
- cGMP-dependent protein kinase (EC 2.7.11.12): ATP + phosphodiesterase 5 = ADP + phosphorylated phosphodiesterase 5
   note: natural substrates, protein
   ids: BRENDA BS378565
- protein kinase C (EC 2.7.11.13): ATP + phosphoinositide-dependent kinase = ADP + phosphorylated phosphoinositide-dependent kinase
   note: natural substrates
   ids: BRENDA BS378566
- cGMP-dependent protein kinase (EC 2.7.11.12); Ca2+/calmodulin-dependent protein kinase (EC 2.7.11.17): ATP + phospholamban = ADP + phosphorylated phospholamban
   note: natural substrates
   ids: BRENDA BS378568
- cGMP-dependent protein kinase (EC 2.7.11.12): ATP + phospholipase Cbeta3 = ADP + phosphorylated phospholipase Cbeta3
   note: natural substrates
   ids: BRENDA BS378569
- polo kinase (EC 2.7.11.21): ATP + Pin1 = ADP + phosphorylated Pin1
   note: natural substrates
   ids: BRENDA BS378571
- non-specific serine/threonine protein kinase (EC 2.7.11.1): ATP + PKB protein kinase = ADP + phosphorylated PKB protein kinase
   note: natural substrates
   ids: BRENDA BS378572
- beta-adrenergic-receptor kinase (EC 2.7.11.15): ATP + platelet-derived growth factor receptor-beta = ADP + phosphorylated platelet-derived growth factor receptor-beta
   note: natural substrates
   ids: BRENDA BS378573
- cGMP-dependent protein kinase (EC 2.7.11.12): ATP + Rac1 = ADP + phosphorylated Rac-1
   note: natural substrates
   ids: BRENDA BS378577
- cAMP-dependent protein kinase (EC 2.7.11.11): ATP + RGS protein = ADP + RGS protein phosphate
   note: natural substrates
   ids: BRENDA BS378578
- cGMP-dependent protein kinase (EC 2.7.11.12): ATP + Rho = ADP + phosphorylated rho
   note: natural substrates
   ids: BRENDA BS378580
- non-specific serine/threonine protein kinase (EC 2.7.11.1); cAMP-dependent protein kinase (EC 2.7.11.11): ATP + ribosomal protein S6 = ADP + phosphorylated ribosomal protein S6
   note: natural substrates
   ids: BRENDA BS378581
- cAMP-dependent protein kinase (EC 2.7.11.11): ATP + ribosomal S6 protein = ADP + phosphorylated ribosomal S6 protein
   note: natural substrates
   ids: BRENDA BS378582
- non-specific serine/threonine protein kinase (EC 2.7.11.1); tau-protein kinase (EC 2.7.11.26): ATP + SC35 = ADP + phosphorylated SC35
   note: natural substrates
   ids: BRENDA BS378583
- cGMP-dependent protein kinase (EC 2.7.11.12): ATP + septin 3 = ADP + phosphorylated septin 3
   note: natural substrates
   ids: BRENDA BS378584
- protein kinase C (EC 2.7.11.13): ATP + serotonin N-acetyltransferase = ADP + phosphorylated serotonin N-acetyltransferase
   note: natural substrates
   ids: BRENDA BS378585
- non-specific serine/threonine protein kinase (EC 2.7.11.1): ATP + testis-specific serine-threonine kinase 3 = ADP + phosphorylated testis-specific serine-threonine kinase 3
   note: natural substrates
   ids: BRENDA BS378587
- Fas-activated serine/threonine kinase (EC 2.7.11.8): ATP + TIA-1 = ADP + phosphorylated TIA-1
   note: natural substrates
   ids: BRENDA BS378590
- cGMP-dependent protein kinase (EC 2.7.11.12): ATP + TPIalpha = ADP + phosphorylated TPIalpha
   note: natural substrates
   ids: BRENDA BS378592
- polo kinase (EC 2.7.11.21): ATP + TRF1 = ADP + phosphorylated TRF1
   note: natural substrates
   ids: BRENDA BS378593
- cGMP-dependent protein kinase (EC 2.7.11.12): ATP + TRPC3 = ADP + phosphorylated TRPC3
   note: natural substrates
   ids: BRENDA BS378595
- cAMP-dependent protein kinase (EC 2.7.11.11): ATP + type III inositol 1,4,5-trisphosphate receptor = ADP + phosphorylated type III inositol 1,4,5-trisphosphate receptor
   note: natural substrates
   ids: BRENDA BS378596
- cAMP-dependent protein kinase (EC 2.7.11.11); mitogen-activated protein kinase (EC 2.7.11.24): ATP + tyrosine hydroxylase = ADP + phosphorylated tyrosine hydroxylase
   note: natural substrates
   ids: BRENDA BS378597
- cAMP-dependent protein kinase (EC 2.7.11.11): ATP + ubiquinol-cytochrome c reductase complex core protein 2 = ADP + ubiquinol-cytochrome c reductase complex core phosphoprotein 2
   note: natural substrates
   ids: BRENDA BS378598
- IkappaB kinase (EC 2.7.11.10): ATP + [acetylated histone H3 protein] = ADP + [acetylated histone H3 phosphoprotein]
   note: natural substrates
   ids: BRENDA BS378606
- G-protein-coupled receptor kinase (EC 2.7.11.16): ATP + [dopamine D1 receptor] = ADP + [dopamine D1 receptor]phosphate
   note: natural substrates
   ids: BRENDA BS378611
- IkappaB kinase (EC 2.7.11.10): ATP + [GST-IkappaB protein] = ADP + [GST-IkappaB phosphoprotein]
   note: natural substrates
   ids: BRENDA BS378620
- IkappaB kinase (EC 2.7.11.10): ATP + [GST-IkappaBalpha protein] = ADP + [GST-IkappaBalpha phosphoprotein]
   note: natural substrates
   ids: BRENDA BS378621
- IkappaB kinase (EC 2.7.11.10): ATP + [histone H3 protein] = ADP + [histone H3 phosphoprotein]
   note: natural substrates
   ids: BRENDA BS378622
- IkappaB kinase (EC 2.7.11.10): ATP + [IkappaBalpha protein] = ADP + [IkappaBalpha phosphoprotein]
   note: natural substrates
   ids: BRENDA BS378624
- IkappaB kinase (EC 2.7.11.10): ATP + [IkappaBbeta protein] = ADP + [IkappaBbeta phosphoprotein]
   note: natural substrates
   ids: BRENDA BS378625
- protein kinase C (EC 2.7.11.13): ATP + [low density lipoprotein receptor-related protein] = ADP + phosphorylated [low density lipoprotein receptor-related protein]
   note: natural substrates
   ids: BRENDA BS378626
- non-specific serine/threonine protein kinase (EC 2.7.11.1); G-protein-coupled receptor kinase (EC 2.7.11.16): ATP + [M3 muscarinic acetylcholine receptor] = ADP + phospho-[M3 muscarinic acetylcholine receptor]
   note: natural substrates
   ids: BRENDA BS378627
- myosin-light-chain kinase (EC 2.7.11.18): ATP + [myosin II regulatory light chain] = ADP + [myosin II regulatory light chain] phosphate
   note: natural substrates
   ids: BRENDA BS378628
- IkappaB kinase (EC 2.7.11.10): ATP + [NFkappaB subunit p56] = ADP + [NFkappaB subunit p56]phosphate
   note: natural substrates
   ids: BRENDA BS378632
- IkappaB kinase (EC 2.7.11.10): ATP + [RelA/p65 protein] = ADP + [RelA/p65 phosphoprotein]
   note: natural substrates
   ids: BRENDA BS378634
- beta-adrenergic-receptor kinase (EC 2.7.11.15); G-protein-coupled receptor kinase (EC 2.7.11.16): ATP + [TSH receptor] = ADP + [TSH receptor]phosphate
   note: natural substrates
   ids: BRENDA BS378640
- cAMP-dependent protein kinase (EC 2.7.11.11); Ca2+/calmodulin-dependent protein kinase (EC 2.7.11.17): ATP + cAMP-response element-binding protein = ADP + phosphorylated cAMP-response element-binding protein
   note: natural substrates
   ids: BRENDA BS379272
- non-specific serine/threonine protein kinase (EC 2.7.11.1); cAMP-dependent protein kinase (EC 2.7.11.11); protein kinase C (EC 2.7.11.13): ATP + histone H2A = ADP + phosphorylated histone H2A
   note: natural substrates
   ids: BRENDA BS379363
- IkappaB kinase (EC 2.7.11.10): ATP + IkappaBalpha = ADP + phosphorylated IkappaBalpha
   note: natural substrates
   ids: BRENDA BS379371
- mitogen-activated protein kinase (EC 2.7.11.24); mitogen-activated protein kinase kinase kinase (EC 2.7.11.25): ATP + Mek1 = ADP + phospho-Mek1
   note: natural substrates
   ids: BRENDA BS379420
- IkappaB kinase (EC 2.7.11.10); cGMP-dependent protein kinase (EC 2.7.11.12): ATP + NF-kappaB = ADP + phosphorylated NF-kappaB
   note: natural substrates
   ids: BRENDA BS379436
- beta-adrenergic-receptor kinase (EC 2.7.11.15): ATP + phosducin = ADP + phosphorylated phosducin
   note: natural substrates
   ids: BRENDA BS379444
- non-specific serine/threonine protein kinase (EC 2.7.11.1): ATP + protein kinase C = ADP + phosphorylated protein kinase C
   note: natural substrates
   ids: BRENDA BS379464
- beta-adrenergic-receptor kinase (EC 2.7.11.15): ATP + synuclein = ADP + phosphorylated synuclein
   note: natural substrates
   ids: BRENDA BS379493
- mitogen-activated protein kinase kinase kinase (EC 2.7.11.25): ATP + ERK2 = ADP + phosphorylated ERK2
   note: natural substrates
   ids: BRENDA BS438219
- phosphorylase kinase (EC 2.7.11.19): ATP + glycogen phosphorylase = ADP + phosphorylated glycogen phosphorylase
   note: natural substrates
   ids: BRENDA BS458533
- mitogen-activated protein kinase (EC 2.7.11.24): ATP + activating transcription factor 2 = ADP + phosphorylated activating transcription factor 2
   note: natural substrates
   ids: BRENDA BS380473
- mitogen-activated protein kinase (EC 2.7.11.24): ATP + AP1 = ADP + phosphorylated AP1
   note: natural substrates
   ids: BRENDA BS380474
- cyclin-dependent kinase (EC 2.7.11.22): ATP + axonal cytoskeleton protein = ADP + phosphorylated axonal cytoskeleton protein
   note: natural substrates
   ids: BRENDA BS380475
- cyclin-dependent kinase (EC 2.7.11.22): ATP + c-Jun N-terminal kinase 3 = ADP + phosphorylated c-Jun N-terminal kinase 3
   note: natural substrates
   ids: BRENDA BS380477
- Ca2+/calmodulin-dependent protein kinase (EC 2.7.11.17): ATP + Cabin1 = ADP + phosphorylated Cabin1
   note: natural substrates
   ids: BRENDA BS380478
- Ca2+/calmodulin-dependent protein kinase (EC 2.7.11.17); tau-protein kinase (EC 2.7.11.26): ATP + cAMP response element-binding protein = ADP + phosphorylated cAMP response element-binding protein
   note: natural substrates
   ids: BRENDA BS380479
- Ca2+/calmodulin-dependent protein kinase (EC 2.7.11.17): ATP + cAMP-response element binding protein = ADP + phosphorylated cAMP-response element binding protein
   note: natural substrates
   ids: BRENDA BS380480
- cAMP-dependent protein kinase (EC 2.7.11.11); Ca2+/calmodulin-dependent protein kinase (EC 2.7.11.17): ATP + cAMP-responsive element-binding protein = ADP + phosphorylated cAMP-responsive element-binding protein
   note: natural substrates
   ids: BRENDA BS380481
- cyclin-dependent kinase (EC 2.7.11.22): ATP + Cdc20 = ADP + phosphorylated Cdc20
   note: natural substrates
   ids: BRENDA BS380482
- rhodopsin kinase (EC 2.7.11.14): ATP + cone opsin = ADP + phosphorylated cone opsin
   note: natural substrates
   ids: BRENDA BS380483
- cyclin-dependent kinase (EC 2.7.11.22): ATP + Cprk = ADP + phosphorylated Cprk
   note: natural substrates
   ids: BRENDA BS380484
- cyclin-dependent kinase (EC 2.7.11.22): ATP + dephosphin = ADP + phosphorylated dephosphin
   note: natural substrates
   ids: BRENDA BS380485
- mitogen-activated protein kinase (EC 2.7.11.24): ATP + DNA polymerase II = ADP + phosphorylated DNA polymerase II
   note: natural substrates
   ids: BRENDA BS380486
- cyclin-dependent kinase (EC 2.7.11.22): ATP + dopamine and cAMP-regulated phosphoprotein = ADP + phosphorylated dopamine and cAMP-regulated phosphoprotein
   note: natural substrates
   ids: BRENDA BS380487
- mitogen-activated protein kinase (EC 2.7.11.24): ATP + Elk1 = ADP + phosphorylated Elk1
   note: natural substrates
   ids: BRENDA BS380489
- cyclin-dependent kinase (EC 2.7.11.22): ATP + ErbB3 = ADP + phosphorylated ErbB3
   note: natural substrates
   ids: BRENDA BS380491
- [hydroxymethylglutaryl-CoA reductase (NADPH)] kinase (EC 2.7.11.31): ATP + eukaryotic elongation factor 2 kinase = ADP + phosphorylated eukaryotic elongation factor 2 kinase
   note: natural substrates
   ids: BRENDA BS380494
- polo kinase (EC 2.7.11.21); cyclin-dependent kinase (EC 2.7.11.22): ATP + Fkh2p = ADP + phosphorylated Fkh2p
   note: natural substrates
   ids: BRENDA BS380495
- mitogen-activated protein kinase (EC 2.7.11.24): ATP + Hot1p = ADP + phosphorylated Hot1p
   note: natural substrates
   ids: BRENDA BS380497
- mitogen-activated protein kinase (EC 2.7.11.24): ATP + human glucocorticoid receptor = ADP + phosphorylated human glucocorticoid receptor
   note: natural substrates
   ids: BRENDA BS380498
- Ca2+/calmodulin-dependent protein kinase (EC 2.7.11.17): ATP + I-kappaB = ADP + phosphorylated I-kappaB
   note: natural substrates
   ids: BRENDA BS380499
- rhodopsin kinase (EC 2.7.11.14): ATP + M opsin = ADP + phosphorylated m opsin
   note: natural substrates
   ids: BRENDA BS380501
- cyclin-dependent kinase (EC 2.7.11.22): ATP + MAP1B = ADP + phosphorylated MAP1B
   note: natural substrates
   ids: BRENDA BS380502
- Ca2+/calmodulin-dependent protein kinase (EC 2.7.11.17); cyclin-dependent kinase (EC 2.7.11.22): ATP + MAP2 = ADP + phosphorylated MAP2
   note: natural substrates
   ids: BRENDA BS380503
- mitogen-activated protein kinase (EC 2.7.11.24): ATP + MAPKAP-K2 = ADP + phosphorylated MAPKAP-K2
   note: natural substrates
   ids: BRENDA BS380504
- mitogen-activated protein kinase (EC 2.7.11.24): ATP + MAPKAP-K3 = ADP + phosphorylated MAPKAP-K3
   note: natural substrates
   ids: BRENDA BS380505
- Ca2+/calmodulin-dependent protein kinase (EC 2.7.11.17): ATP + MEF-2A = ADP + phosphorylated MEF-2A
   note: natural substrates
   ids: BRENDA BS380506
- Ca2+/calmodulin-dependent protein kinase (EC 2.7.11.17): ATP + MEF-2C = ADP + phosphorylated MEF-2C
   note: natural substrates
   ids: BRENDA BS380507
- Ca2+/calmodulin-dependent protein kinase (EC 2.7.11.17): ATP + MEF-2D = ADP + phosphorylated MEF-2D
   note: natural substrates
   ids: BRENDA BS380508
- cyclin-dependent kinase (EC 2.7.11.22); mitogen-activated protein kinase (EC 2.7.11.24): ATP + MEF2 = ADP + phosphorylated MEF2
   note: natural substrates
   ids: BRENDA BS380509
- cyclin-dependent kinase (EC 2.7.11.22); mitogen-activated protein kinase kinase kinase (EC 2.7.11.25): ATP + MEK1 = ADP + phosphorylated MEK1
   note: natural substrates
   ids: BRENDA BS380510
- mitogen-activated protein kinase kinase kinase (EC 2.7.11.25): ATP + MEK2 = ADP + phosphorylated MEK2
   note: natural substrates
   ids: BRENDA BS380511
- mitogen-activated protein kinase kinase kinase (EC 2.7.11.25): ATP + MEK5 = ADP + phosphorylated MEK5
   note: natural substrates
   ids: BRENDA BS380512
- mitogen-activated protein kinase kinase kinase (EC 2.7.11.25): ATP + MKK1 = ADP + phosphorylated MKK1
   note: natural substrates
   ids: BRENDA BS380514
- mitogen-activated protein kinase kinase kinase (EC 2.7.11.25): ATP + MKK3 = ADP + phosphorylated MKK3
   note: natural substrates
   ids: BRENDA BS380515
- mitogen-activated protein kinase kinase kinase (EC 2.7.11.25): ATP + MKK6 = ADP + phosphorylated MKK6
   note: natural substrates
   ids: BRENDA BS380516
- mitogen-activated protein kinase kinase kinase (EC 2.7.11.25): ATP + MKK = ADP + phosphorylated MKK
   note: natural substrates
   ids: BRENDA BS380518
- mitogen-activated protein kinase (EC 2.7.11.24): ATP + MKS1 = ADP + phosphorylated MSK1
   note: natural substrates
   ids: BRENDA BS380519
- mitogen-activated protein kinase (EC 2.7.11.24): ATP + multifunctional protein CAD = ADP + phosphorylated multifunctional protein CAD
   note: natural substrates
   ids: BRENDA BS380520
- cyclin-dependent kinase (EC 2.7.11.22): ATP + Munc-18 = ADP + phosphorylated Munc-18
   note: natural substrates
   ids: BRENDA BS380521
- cyclin-dependent kinase (EC 2.7.11.22): ATP + neuregulin receptor ErbB2 = ADP + phosphorylated neuregulin receptor ErbB2
   note: natural substrates
   ids: BRENDA BS380522
- cyclin-dependent kinase (EC 2.7.11.22): ATP + neuregulin receptor ErbB3 = ADP + phosphorylated neuregulin receptor ErbB3
   note: natural substrates
   ids: BRENDA BS380523
- Ca2+/calmodulin-dependent protein kinase (EC 2.7.11.17): ATP + neuronal nitric-oxide synthase = ADP + phosphorylated neuronal nitric-oxide synthase
   note: natural substrates
   ids: BRENDA BS380524
- cyclin-dependent kinase (EC 2.7.11.22): ATP + NF-H = ADP + phosphorylated NF-H
   note: natural substrates
   ids: BRENDA BS380525
- cyclin-dependent kinase (EC 2.7.11.22): ATP + NF-M = ADP + phosphorylated NF-M
   note: natural substrates
   ids: BRENDA BS380526
- cyclin-dependent kinase (EC 2.7.11.22): ATP + NR2 receptor = ADP + phosphorylated NR2 receptor
   note: natural substrates
   ids: BRENDA BS380528
- mitogen-activated protein kinase kinase kinase (EC 2.7.11.25): ATP + p42 MAPK = ADP + phosphorylated p42 MAPK
   note: natural substrates
   ids: BRENDA BS380529
- mitogen-activated protein kinase (EC 2.7.11.24): ATP + phospholipase C-gamma1 = ADP + phosphorylated phospholipase C-gamma1
   note: natural substrates
   ids: BRENDA BS380530
- cyclin-dependent kinase (EC 2.7.11.22): ATP + pocket protein p107 = ADP + phosphorylated pocket protein 107
   note: natural substrates
   ids: BRENDA BS380531
- cyclin-dependent kinase (EC 2.7.11.22): ATP + pocket protein p130 = ADP + phosphorylated pocket protein 130
   note: natural substrates
   ids: BRENDA BS380532
- cyclin-dependent kinase (EC 2.7.11.22): ATP + progesterone receptor = ADP + phosphorylated progesterone receptor
   note: natural substrates
   ids: BRENDA BS380533
- cyclin-dependent kinase (EC 2.7.11.22): ATP + retinoblastoma-related protein = ADP + phosphorylated retinoblastoma-related protein
   note: natural substrates
   ids: BRENDA BS380536
- rhodopsin kinase (EC 2.7.11.14): ATP + rhodopsin 1 = ADP + phosphorhodopsin 1
   note: natural substrates
   ids: BRENDA BS380537
- rhodopsin kinase (EC 2.7.11.14): ATP + S opsin = ADP + phosphorylated S opsin
   note: natural substrates
   ids: BRENDA BS380538
- cyclin-dependent kinase (EC 2.7.11.22): ATP + SCR-1 = ADP + phosphorylated SCR-1
   note: natural substrates
   ids: BRENDA BS380539
- mitogen-activated protein kinase (EC 2.7.11.24); receptor protein serine/threonine kinase (EC 2.7.11.30): ATP + Smad1 = ADP + phosphorylated Smad1
   note: natural substrates
   ids: BRENDA BS380540
- receptor protein serine/threonine kinase (EC 2.7.11.30): ATP + Smad2 = ADP + phosphorylated Smad2
   note: natural substrates
   ids: BRENDA BS380541
- mitogen-activated protein kinase (EC 2.7.11.24); receptor protein serine/threonine kinase (EC 2.7.11.30): ATP + Smad3 = ADP + phosphorylated Smad3
   note: natural substrates
   ids: BRENDA BS380542
- receptor protein serine/threonine kinase (EC 2.7.11.30): ATP + Smad5 = ADP + phosphorylated Smad5
   note: natural substrates
   ids: BRENDA BS380543
- receptor protein serine/threonine kinase (EC 2.7.11.30): ATP + Smad = ADP + phosphorylated Smad
   note: natural substrates
   ids: BRENDA BS380544
- Ca2+/calmodulin-dependent protein kinase (EC 2.7.11.17): ATP + synapsin = ADP + phosphorylated synapsin
   note: natural substrates
   ids: BRENDA BS380546
- Ca2+/calmodulin-dependent protein kinase (EC 2.7.11.17): ATP + synGAP = ADP + phosphorylated synGAP
   note: natural substrates
   ids: BRENDA BS380547
- cyclin-dependent kinase (EC 2.7.11.22): ATP + T-cell protein tyrosine phosphatase = ADP + phosphorylated T-cell protein tyrosine phosphatase
   note: natural substrates
   ids: BRENDA BS380548
- mitogen-activated protein kinase (EC 2.7.11.24): ATP + TBP = ADP + phosphorylated TBP
   note: natural substrates
   ids: BRENDA BS380550
- cyclin-dependent kinase (EC 2.7.11.22): ATP + Varicella-Zoster virus IE63 protein = ADP + phosphorylated Varicella-Zoster virus IE63 protein
   note: natural substrates
   ids: BRENDA BS380551
- cyclin-dependent kinase (EC 2.7.11.22): ATP + Wee1A = ADP + phosphorylated Wee1A
   note: natural substrates
   ids: BRENDA BS380553
- elongation factor 2 kinase (EC 2.7.11.20): ATP + [elongation factor 3] = ADP + [elongation factor 3]phosphate
   note: natural substrates
   ids: BRENDA BS380555
- elongation factor 2 kinase (EC 2.7.11.20): ATP + [elongation translation factor 2] = ADP + [elongation translation factor 2]phosphate
   note: natural substrates
   ids: BRENDA BS380556
- elongation factor 2 kinase (EC 2.7.11.20): ATP + [eukaryotic translation initiation factor 2alpha] = ADP + [eukaryotic translation initiation factor 2alpha]phosphate
   note: natural substrates
   ids: BRENDA BS380557
- cyclin-dependent kinase (EC 2.7.11.22): ATP + [tau protein] = ADP + [O-phospho-tau protein]
   note: natural substrates
   ids: BRENDA BS380558
- cAMP-dependent protein kinase (EC 2.7.11.11): ATP + A-kinase anchor protein = ADP + phosphorylated A-kinase anchor protein
   note: natural substrates
   ids: BRENDA BS386245
- non-specific serine/threonine protein kinase (EC 2.7.11.1): ATP + adenomatous polyposis coli protein = ADP + phosphorylated adenomatous polyposis coli protein
   note: natural substrates
   ids: BRENDA BS386247
- beta-adrenergic-receptor kinase (EC 2.7.11.15); G-protein-coupled receptor kinase (EC 2.7.11.16); polo kinase (EC 2.7.11.21); tau-protein kinase (EC 2.7.11.26): ATP + alpha-synuclein = ADP + phosphorylated alpha-synuclein
   note: natural substrates
   ids: BRENDA BS386250
- beta-adrenergic-receptor kinase (EC 2.7.11.15): ATP + alpha1 beta-adrenergic receptor = ADP + phosphorylated alpha1 beta-adrenergic receptor
   note: natural substrates
   ids: BRENDA BS386251
- beta-adrenergic-receptor kinase (EC 2.7.11.15): ATP + angiotensin receptor = ADP + phosphorylated angiotensin receptor
   note: natural substrates
   ids: BRENDA BS386252
- rhodopsin kinase (EC 2.7.11.14): ATP + arrestin = ADP + phospho-arrestin
   note: natural substrates
   ids: BRENDA BS386253
- non-specific serine/threonine protein kinase (EC 2.7.11.1): ATP + BAF155 = ADP + phosphorylated BAF155
   note: natural substrates
   ids: BRENDA BS386257
- IkappaB kinase (EC 2.7.11.10): ATP + Bcl = ADP + phosphorylated Bcl
   note: natural substrates
   ids: BRENDA BS386259
- Ca2+/calmodulin-dependent protein kinase (EC 2.7.11.17): ATP + Blc10 = ADP + phosphorylated Blc10
   note: natural substrates
   ids: BRENDA BS386262
- G-protein-coupled receptor kinase (EC 2.7.11.16): ATP + BLT1 receptor = ADP + phosphorylated BLT1 receptor
   note: natural substrates
   ids: BRENDA BS386263
- cAMP-dependent protein kinase (EC 2.7.11.11): ATP + cAMP-responsive element binding protein = ADP + phosphorylated cAMP-responsive element binding protein
   note: natural substrates
   ids: BRENDA BS386264
- cAMP-dependent protein kinase (EC 2.7.11.11): ATP + catchin = ADP + phosphorylated catchin
   note: natural substrates
   ids: BRENDA BS386267
- G-protein-coupled receptor kinase (EC 2.7.11.16): ATP + CXCR4 receptor = ADP + phosphorylated CXCR4 receptor
   note: natural substrates
   ids: BRENDA BS386271
- protein kinase C (EC 2.7.11.13): ATP + diacylglycerol kinase-zeta = ADP + phosphorylated diacylglycerol kinase-zeta
   note: natural substrates, generic
   ids: BRENDA BS386272
- cAMP-dependent protein kinase (EC 2.7.11.11): ATP + Dot6 = ADP + phosphorylated Dot6
   note: natural substrates
   ids: BRENDA BS386273
- beta-adrenergic-receptor kinase (EC 2.7.11.15): ATP + DREAM = ADP + phosphorylated DREAM
   note: natural substrates
   ids: BRENDA BS386274
- Ca2+/calmodulin-dependent protein kinase (EC 2.7.11.17): ATP + dystrophin Dp71d = ADP + phosphorylated dystrophin Dp71d
   note: natural substrates
   ids: BRENDA BS386275
- beta-adrenergic-receptor kinase (EC 2.7.11.15): ATP + epithelial Na+ channel = ADP + phosphorylated epithelial Na+ channel
   note: natural substrates
   ids: BRENDA BS386277